Left side:
- 7-methyl-dGMP [7-methyl-2'-deoxyguanosine 5'-phosphate(1-)]: CHEBI:746876; formula C11H15N5O7P, charge -1
- 2-oxoglutarate [2-oxoglutarate(2−)]: CHEBI:16810; formula C5H4O5, charge -2; SMILES O=C([O-])CCC(=O)C(=O)[O-]
- O2 [dioxygen]: CHEBI:15379; formula O2, charge 0; SMILES O=O
Right side:
- dGMP [2'-deoxyguanosine 5'-monophosphate(2−)]: CHEBI:57673; formula C10H12N5O7P, charge -2; SMILES Nc1nc2c(ncn2[C@H]2C[C@H](O)[C@@H](COP(=O)([O-])[O-])O2)c(=O)[nH]1
- formaldehyde: CHEBI:16842; formula CH2O, charge 0; SMILES C=O
- succinate [succinate(2−)]: CHEBI:30031; formula C4H4O4, charge -2; SMILES O=C([O-])CCC(=O)[O-]
- CO2 [carbon dioxide]: CHEBI:16526; formula CO2, charge 0; SMILES O=C=O
- H(+) [hydron]: CHEBI:15378; formula H, charge 1; SMILES [H+]
Status: approved, chemically balanced.

Enzymes curated in Swiss-Prot (4 proteins, 4 organisms):
- Homo sapiens (Human): ALKBH6, Demethylase ALKBH6 (Q3KRA9; physiological direction left-to-right; experimental; PMID:40885392)
- Danio rerio (Zebrafish) (Brachydanio rerio): alkbh6, Demethylase ALKBH6 (Q6IQE9; physiological direction left-to-right; by similarity)
- Mus musculus (Mouse): Alkbh6, Demethylase ALKBH6 (Q8K2U2; physiological direction left-to-right; by similarity)
- Xenopus laevis (African clawed frog): alkbh6, Demethylase ALKBH6 (Q5PQ59; physiological direction left-to-right; by similarity)

Literature: PMID:40885392

These participants make up RHEA:89055: 7-methyl-dGMP + 2-oxoglutarate + O2 = dGMP + formaldehyde + succinate + CO2 + H(+)
